Reaction: O2 + L-Dihydroorotate <-> H2O2 + Orotate (SABIO-RK)

Bacillus subtilis: dihydroorotate dehydrogenase (fumarate) (EC 1.3.98.1), pyrD (P25996), pyrK (P25983), pyrD (P25996). Source: Biochemical characterization of the heteromeric Bacillus subtilis dihydroorotate dehydrogenase and its isolated subunits (PMID 10545205).
  L-Dihydroorotate + O2 => H2O2 + Orotate
Enterococcus faecalis: dihydroorotate dehydrogenase (fumarate) (EC 1.3.98.1). Source: Selective inhibition of bacterial dihydroorotate dehydrogenases by thiadiazolidinediones (PMID 10856428).
  O2 + L-Dihydroorotate => H2O2 + Orotate; inhibited by 2-Phenyl-4-(4-fluorophenyl)-1,2,4-thiadiazolidine-3,5-dione
  O2 + L-Dihydroorotate => H2O2 + Orotate; rate law Competitive product inhibition; recombinant; pH 7.5; Ki(Orotate) 5e-05 M, concentration(Orotate) 0 to 0.0001 M
Enterococcus faecalis: dihydroorotate dehydrogenase (fumarate) (EC 1.3.98.1), pyrDA (P59626). Source: A second dihydroorotate dehydrogenase (Type A) of the human pathogen Enterococcus faecalis: expression, purification, and steady-state kinetic mechanism (PMID 10775458).
  L-Dihydroorotate + O2 => Orotate + H2O2; cofactor Riboflavin-5-phosphate; rate law Ping Pong; recombinant; pH 7.5, 25 °C; kcat/Km(L-Dihydroorotate) 5e+06 ± 5e+05 M^-1 s^-1, Km(L-Dihydroorotate) 1.85e-05 ± 1.1e-06 M, concentration(O2) 0 to 0.0002 M, concentration(L-Dihydroorotate) 3e-05 to 0.0002 M, kcat 9.4 ± 0.5 s^-1
Escherichia coli: dihydroorotate dehydrogenase (fumarate) (EC 1.3.98.1). Source: The activity of Escherichia coli dihydroorotate dehydrogenase is dependent on a conserved loop identified by sequence homology, mutagenesis, and limited proteolysis (PMID 10074342).
  O2 + L-Dihydroorotate => H2O2 + Orotate; cofactor Riboflavin-5-phosphate; concentration(L-Dihydroorotate) 0.0005 M, specific enz. activity 1.833e-05 ± 3.333e-06 mol s^-1 g^-1
Escherichia coli: dihydroorotate dehydrogenase (fumarate) (EC 1.3.98.1). Source: Selective inhibition of bacterial dihydroorotate dehydrogenases by thiadiazolidinediones (PMID 10856428).
  L-Dihydroorotate + O2 => Orotate + H2O2; inhibited by 2-Phenyl-4-(4-fluorophenyl)-1,2,4-thiadiazolidine-3,5-dione; concentration(L-Dihydroorotate) 0.0001 M, IC50(2-Phenyl-4-(4-fluorophenyl)-1,2,4-thiadiazolidine-3,5-dione) 8.4e-07 ± 1.1e-07 M, concentration(Enzyme) 5e-07 M, concentration(2-Phenyl-4-(4-fluorophenyl)-1,2,4-thiadiazolidine-3,5-dione) 0 to 3e-05 M, rate const. 48 ± 23 M^-1 s^-1
  O2 + L-Dihydroorotate => Orotate + H2O2; rate law Competitive product inhibition; recombinant; pH 7.5; concentration(Orotate) 0 to 0.0001 M, Ki(Orotate) 5e-05 M
Lactococcus lactis: dihydroorotate dehydrogenase (fumarate) (EC 1.3.98.1).
  O2 + L-Dihydroorotate => H2O2 + Orotate; rate law Ping Pong; recombinant; pH 8, 37 °C; Km(2,6-Dichloroindophenol) 0.00021 ± 7e-05 M, concentration(unknown compound) 2.5e-09 M, concentration(L-Dihydroorotate) 0.002 M, concentration(2,6-Dichloroindophenol) 5e-05 M
Lactococcus lactis: dihydroorotate dehydrogenase (fumarate) (EC 1.3.98.1). Source: The activity of Escherichia coli dihydroorotate dehydrogenase is dependent on a conserved loop identified by sequence homology, mutagenesis, and limited proteolysis (PMID 10074342).
  L-Dihydroorotate + O2 => Orotate + H2O2; cofactor Riboflavin-5-phosphate
Lactococcus lactis: dihydroorotate dehydrogenase (fumarate) (EC 1.3.98.1), pyrDA (Q9CFC9). Source: Active site of dihydroorotate dehydrogenase A from Lactococcus lactis investigated by chemical modification and mutagenesis (PMID 9405053).
  O2 + L-Dihydroorotate => Orotate + H2O2; cofactor 2,3-Dimethoxy-5-methyl-1,4-benzoquinone, 2,6-Dichloroindophenol; rate law Ping Pong; recombinant; pH 8, 37 °C; Vmax 0.0025 ± 8.333e-05 mol s^-1 g^-1, concentration(2,6-Dichloroindophenol) 5e-05 M, concentration(2,3-Dimethoxy-5-methyl-1,4-benzoquinone) 0.0002 M, Km(L-Dihydroorotate) 3.5e-05 ± 2e-06 M, concentration(L-Dihydroorotate) 2e-05 to 0.0003 M, concentration(unknown compound) 2.5e-09 M
  O2 + L-Dihydroorotate => Orotate + H2O2; cofactor 2,6-Dichloroindophenol, 2,3-Dimethoxy-5-methyl-1,4-benzoquinone
  L-Dihydroorotate + O2 => Orotate + H2O2; cofactor 2,6-Dichloroindophenol, 2,3-Dimethoxy-5-methyl-1,4-benzoquinone
  L-Dihydroorotate + O2 => H2O2 + Orotate; cofactor 2,6-Dichloroindophenol, 2,3-Dimethoxy-5-methyl-1,4-benzoquinone
  O2 + L-Dihydroorotate => Orotate + H2O2; cofactor 2,6-Dichloroindophenol, 2,3-Dimethoxy-5-methyl-1,4-benzoquinone; rate law Product inhibition; recombinant; pH 8, 37 °C; concentration(2,6-Dichloroindophenol) 5e-05 M, concentration(L-Dihydroorotate) 2e-05 to 0.0003 M, concentration(Orotate) 0 to 8e-05 M, Ki(Orotate) 0.00025 ± 6.8e-05 M, Ki(Orotate) 3.1e-05 ± 5.5e-06 M, concentration(2,3-Dimethoxy-5-methyl-1,4-benzoquinone) 0.0002 M, concentration(unknown compound) 2.5e-09 M
  O2 + L-Dihydroorotate => H2O2 + Orotate; cofactor 2,3-Dimethoxy-5-methyl-1,4-benzoquinone, 2,6-Dichloroindophenol
  L-Dihydroorotate + O2 => H2O2 + Orotate; cofactor 2,3-Dimethoxy-5-methyl-1,4-benzoquinone, 2,6-Dichloroindophenol
  O2 + L-Dihydroorotate => Orotate + H2O2; cofactor 2,3-Dimethoxy-5-methyl-1,4-benzoquinone, 2,6-Dichloroindophenol; rate law Ping Pong; recombinant; pH 6, 37 °C; concentration(L-Dihydroorotate) 2e-05 to 0.001 M, concentration(2,3-Dimethoxy-5-methyl-1,4-benzoquinone) 0.0002 M, concentration(unknown compound) 1.75e-08 M, concentration(2,6-Dichloroindophenol) 5e-05 M, Km(L-Dihydroorotate) 5e-05 ± 1e-05 M, Km(2,3-Dimethoxy-5-methyl-1,4-benzoquinone) 8e-05 ± 1e-05 M
  O2 + L-Dihydroorotate => Orotate + H2O2; cofactor 2,3-Dimethoxy-5-methyl-1,4-benzoquinone; rate law Ping Pong; recombinant; pH 8, 37 °C; concentration(2,3-Dimethoxy-5-methyl-1,4-benzoquinone) 2e-05 to 0.001 M, Km(2,3-Dimethoxy-5-methyl-1,4-benzoquinone) 7.5e-05 ± 5e-06 M, concentration(L-Dihydroorotate) 2e-05 to 0.001 M, concentration(unknown compound) 2.5e-09 M
  O2 + L-Dihydroorotate => H2O2 + Orotate; cofactor 2,3-Dimethoxy-5-methyl-1,4-benzoquinone
  L-Dihydroorotate + O2 => H2O2 + Orotate
  O2 + L-Dihydroorotate => H2O2 + Orotate
Saccharomyces cerevisiae: dihydroorotate dehydrogenase (fumarate) (EC 1.3.98.1), URA1 (P28272). Source: Catalytic properties of dihydroorotate dehydrogenase from Saccharomyces cerevisiae: studies on pH, alternate substrates, and inhibitors (PMID 10871048).
  L-Dihydroorotate + O2 => Orotate + H2O2; rate law Michaelis-Menten; pH 8, 25 °C; concentration(L-Dihydroorotate) 0 to 0.002 M, kcat 6.8 ± 0.1 s^-1, concentration(O2) 0.00025 M, Km(L-Dihydroorotate) 3e-06 M